CLASP1 (cytoplasmic linker associated protein 1)
Signalling relations curated in SPIKE. Organism: Homo sapiens.

- Upstream: ATM regulates (effect not stated) CLASP1 by phosphorylation [Matsuoka 2007, PMID 17525332]
- Interacts with: YWHAG (Y2H) [PMID 15324660, 17145710, 17353931]